Pathway: AMP biosynthesis via salvage pathway
Organism: Herpetosiphon aurantiacus (strain ATCC 23779 / DSM 785 / 114-95)

Class: Purine metabolism

Sub-pathway: AMP from adenine
Step 1 of 1: Adenine phosphoribosyltransferase, gene apt (Haur_4379), UniProt A9AYX1, EC 2.4.2.7
  AMP + diphosphate = 5-phospho-alpha-D-ribose 1-diphosphate + adenine [RHEA:16609]
  Location: Cytoplasm
  Evidence for the pathway: by sequence model
